Organism: Mycobacterium tuberculosis (strain ATCC 25177 / H37Ra)

Sub-pathway: chorismate from D-erythrose 4-phosphate and phosphoenolpyruvate
Step 3 of 7: 3-dehydroquinate dehydratase, gene aroQ (MRA_2565), UniProt A5U5N6, EC 4.2.1.10
  3-dehydroquinate = 3-dehydroshikimate + H2O [RHEA:21096]
  Evidence for the pathway: by sequence model
Step 5 of 7: Shikimate kinase, gene aroK (MRA_2567), UniProt A5U5N8, EC 2.7.1.71
  shikimate + ATP = 3-phosphoshikimate + ADP + H(+) [RHEA:13121]
  Cofactors: Mg(2+)
  Location: Cytoplasm
  Evidence for the pathway: by sequence model
Step 6 of 7: 3-phosphoshikimate 1-carboxyvinyltransferase, gene aroA (MRA_3268), UniProt A5U7Q1, EC 2.5.1.19
  3-phosphoshikimate + phosphoenolpyruvate => 5-O-(1-carboxyvinyl)-3-phosphoshikimate + phosphate [RHEA:21256]
  Location: Cytoplasm
  Evidence for the pathway: by sequence model
Step 7 of 7: Chorismate synthase, gene aroC (MRA_2568), UniProt A5U5N9, EC 4.2.3.5
  5-O-(1-carboxyvinyl)-3-phosphoshikimate = chorismate + phosphate [RHEA:21020]
  Cofactors: FMNH2
  Function: Catalyzes the anti-1,4-elimination of the C-3 phosphate and the C-6 proR hydrogen from 5-enolpyruvylshikimate-3-phosphate (EPSP) to yield chorismate, which is the branch point compound that serves as the starting substrate for the three terminal pathways of aromatic amino acid biosynthesis. This reaction introduces a second double bond into the aromatic ring system.
  Evidence for the pathway: by sequence model

Pathway: chorismate biosynthesis (metabolic intermediate biosynthesis) in Mycobacterium tuberculosis (strain ATCC 25177 / H37Ra).
